Relations of Homo sapiens (R)-methylmalonyl-CoA(5-) in Recon X, through Pathway Commons
These relations were computed from reaction records, so a cited paper may support only one of the underlying steps.

(R)-methylmalonyl-CoA(5-) is produced from (S)-methylmalonyl-CoA(5-) [PMID 11481338]; 2-methyl-3-oxopropanoate [PMID 1527093]; coenzyme A(4-) [PMID 1527093]; succinyl-CoA(5-) [PMID 8990001].
(R)-methylmalonyl-CoA(5-) is used to produce (S)-methylmalonyl-CoA(5-) [PMID 11481338]; succinyl-CoA(5-) [PMID 8990001].